Particulate Matter (part 22 of 42)
Mus musculus, Comparative Toxicogenomics Database, MeSH D052638

- [Air Pollutants results in increased abundance of Particulate Matter] which results in decreased expression of MUC3A mRNA (PMID 29883952)
- 10-(6'-plastoquinonyl)decyltriphenylphosphonium inhibits the reaction [Particulate Matter results in decreased expression of MUC4 protein] (PMID 39393465)
- [Air Pollutants results in increased abundance of Particulate Matter] which results in increased expression of MUC4 mRNA (PMID 29883952)
- necrostatin-1 inhibits the reaction [Particulate Matter results in decreased expression of MUC4 mRNA] (PMID 35247514)
- [Air Pollutants results in increased abundance of Particulate Matter] which results in decreased expression of MUC5AC mRNA (PMID 38698414)
- naringin inhibits the reaction [[Vehicle Emissions results in increased abundance of Particulate Matter] which results in increased secretion of MUC5AC protein] (PMID 31301536)
- Particulate Matter promotes the reaction [Antigens, Dermatophagoides results in increased expression of MUC5AC mRNA] (PMID 29846732)
- [Smoke results in increased abundance of Particulate Matter] which results in increased expression of MUC5AC mRNA (PMID 31944254)
- [TBX21 gene mutant form results in increased susceptibility to Particulate Matter] which results in increased expression of MUC5AC mRNA (PMID 24499286)
- [Vehicle Emissions results in increased abundance of Particulate Matter] which results in increased secretion of MUC5AC protein (PMID 31301536)
- [Air Pollutants results in increased abundance of Particulate Matter] which results in increased expression of MUC5B mRNA (PMID 29883952)
- [TBX21 gene mutant form results in increased susceptibility to Particulate Matter] which results in increased expression of MUC5B mRNA (PMID 24499286)
- [Air Pollutants results in increased abundance of Particulate Matter] which results in increased expression of MUG2 mRNA (PMID 29883952)
- [Air Pollutants results in increased abundance of Particulate Matter] which results in decreased expression of MUP3 mRNA (PMID 32780721)
- [Air Pollutants results in increased abundance of Particulate Matter] which results in decreased expression of MUP5 mRNA (PMID 32579111)
- [Particulate Matter results in increased abundance of Nitrates] which results in increased expression of MVB12A mRNA (PMID 35964746)
- [Air Pollutants results in increased abundance of Particulate Matter] which results in increased expression of MX1 mRNA (PMID 36008994)
- [Air Pollutants results in increased abundance of Particulate Matter] which results in increased expression of MX2 mRNA (PMID 36008994)
- [Air Pollutants results in increased abundance of Particulate Matter] which results in decreased expression of MXD1 mRNA (PMID 32780721)
- [Air Pollutants results in increased abundance of Particulate Matter] which results in decreased expression of MXD3 mRNA (PMID 32579111)
- [Air Pollutants results in increased abundance of Particulate Matter] which results in increased expression of MXD3 mRNA (PMID 34356074)
- [Air Pollutants results in increased abundance of Particulate Matter] which results in decreased expression of MXD4 mRNA (PMID 36008994)
- [Vehicle Emissions results in increased abundance of Particulate Matter] which results in decreased expression of MYADM mRNA (PMID 31568751)
- [Air Pollutants results in increased abundance of Particulate Matter] which results in increased expression of MYBBP1A mRNA (PMID 32579111)
- [Particulate Matter results in increased abundance of Nitrates] which results in increased expression of MYBBP1A mRNA (PMID 35964746)
- [Air Pollutants results in increased abundance of Particulate Matter] which results in decreased expression of MYBL2 mRNA (PMID 36008994)
- [Air Pollutants results in increased abundance of Particulate Matter] which affects the expression of MYBPC3 mRNA (PMID 32636363)
- [Air Pollutants results in increased abundance of Particulate Matter] which results in increased expression of MYBPH mRNA (PMID 32780721)
- [Air Pollutants results in increased abundance of Particulate Matter] which results in decreased expression of MYC mRNA (PMID 32780721)
- [Air Pollutants results in increased abundance of Particulate Matter] which results in increased expression of MYC mRNA (PMID 34356074, 36008994)
- [Vehicle Emissions results in increased abundance of Particulate Matter] which affects the expression of MYC protein (PMID 29709705)
- [Vehicle Emissions results in increased abundance of Particulate Matter] which results in increased expression of MYC protein (PMID 22401859)
- [Air Pollutants results in increased abundance of Particulate Matter] which results in increased expression of MYCBP mRNA (PMID 32579111)
- [Air Pollutants results in increased abundance of Particulate Matter] which results in decreased expression of MYCT1 mRNA (PMID 29883952)
- [Air Pollutants results in increased abundance of Particulate Matter] which results in increased expression of MYCT1 mRNA (PMID 39002939)
- [Air Pollutants results in increased abundance of Particulate Matter] which results in decreased expression of MYD88 mRNA (PMID 32004873)
- [Air Pollutants results in increased abundance of Particulate Matter] which results in increased expression of MYD88 mRNA (PMID 20932730, 32004873, 35795853)
- [Air Pollutants results in increased abundance of Particulate Matter] which results in increased expression of MYD88 protein (PMID 35795853)
- MYD88 gene mutant form inhibits the reaction [Particulate Matter results in increased expression of PTGS2 mRNA] (PMID 27393915)
- MYD88 protein affects the reaction [Acetylcysteine inhibits the reaction [Particulate Matter results in increased secretion of TNF protein]] (PMID 28555929)
- MYD88 protein affects the reaction [[Particulate Matter co-treated with Acetylcysteine co-treated with Polymyxin B] results in increased secretion of MYD88 protein] (PMID 28555929)
- MYD88 protein affects the reaction [[Particulate Matter co-treated with Acetylcysteine] results in increased secretion of MYD88 protein] (PMID 28555929)
- MYD88 protein affects the reaction [Particulate Matter results in increased expression of TNF protein] (PMID 28555929)
- MYD88 protein affects the reaction [Particulate Matter results in increased secretion of TNF protein] (PMID 28555929)
- MYD88 protein affects the reaction [Polymyxin B promotes the reaction [Acetylcysteine inhibits the reaction [Particulate Matter results in increased secretion of TNF protein]]] (PMID 28555929)
- [Particulate Matter co-treated with Acetylcysteine co-treated with Polymyxin B] results in increased secretion of MYD88 protein (PMID 28555929)
- [Particulate Matter co-treated with Acetylcysteine] results in increased secretion of MYD88 protein (PMID 28555929)
- [Particulate Matter co-treated with Polymyxin B] results in increased secretion of MYD88 protein (PMID 28555929)
- [Particulate Matter results in increased abundance of Nitrates] which results in increased expression of MYD88 mRNA (PMID 35964746)
- salvianolic acid B inhibits the reaction [[Air Pollutants results in increased abundance of Particulate Matter] which results in increased expression of MYD88 mRNA] (PMID 35795853)
- salvianolic acid B inhibits the reaction [[Air Pollutants results in increased abundance of Particulate Matter] which results in increased expression of MYD88 protein] (PMID 35795853)
- ST2825 inhibits the reaction [[Air Pollutants results in increased abundance of Particulate Matter] which results in increased expression of MYD88 mRNA] (PMID 35795853)
- ST2825 inhibits the reaction [[Air Pollutants results in increased abundance of Particulate Matter] which results in increased expression of MYD88 protein] (PMID 35795853)
- [Particulate Matter results in increased abundance of Nitrates] which results in increased expression of MYDGF mRNA (PMID 35964746)
- [Air Pollutants results in increased abundance of Particulate Matter] which results in increased expression of MYF6 mRNA (PMID 32780721)
- [Particulate Matter results in increased abundance of Nitrates] which results in increased expression of MYG1 mRNA (PMID 35964746)
- [Air Pollutants results in increased abundance of Particulate Matter] which results in increased expression of MYH1 mRNA (PMID 32780721)
- [Air Pollutants results in increased abundance of Particulate Matter] which results in increased expression of MYH15 mRNA (PMID 32579111)
- [Air Pollutants results in increased abundance of Particulate Matter] which results in increased expression of MYH2 mRNA (PMID 32780721)
- [Air Pollutants results in increased abundance of Particulate Matter] which results in increased expression of MYH3 mRNA (PMID 32780721)
- [Air Pollutants results in increased abundance of Particulate Matter] which results in increased expression of MYH4 mRNA (PMID 32780721)
- [Air Pollutants results in increased abundance of Particulate Matter] which results in increased expression of MYH8 mRNA (PMID 32780721)
- [Particulate Matter results in increased abundance of Nitrates] which results in increased expression of MYH9 mRNA (PMID 35964746)
- [Particulate Matter results in increased abundance of Nitrates] which results in increased expression of MYL12A mRNA (PMID 35964746)
- [Air Pollutants results in increased abundance of Particulate Matter] which results in decreased expression of MYL3 mRNA (PMID 32780721, 34416640)
- [Vehicle Emissions results in increased abundance of Particulate Matter] which results in decreased expression of MYL6 mRNA (PMID 31568751)
- [Particulate Matter results in increased abundance of Nitrates] which results in increased expression of MYL9 mRNA (PMID 35964746)
- [Air Pollutants results in increased abundance of Particulate Matter] which results in increased expression of MYLK mRNA (PMID 29883952)
- [Particulate Matter results in increased abundance of Nitrates] which results in increased expression of MYLK mRNA (PMID 35964746)
- [Air Pollutants results in increased abundance of Particulate Matter] which results in increased expression of MYLPF mRNA (PMID 32780721)
- [Air Pollutants results in increased abundance of Particulate Matter] which results in increased expression of MYO10 mRNA (PMID 36008994)
- [Air Pollutants results in increased abundance of Particulate Matter] which results in increased expression of MYO16 mRNA (PMID 32579111)
- [Air Pollutants results in increased abundance of Particulate Matter] which results in increased expression of MYO18A mRNA (PMID 32579111)
- [Particulate Matter results in increased abundance of Nitrates] which results in increased expression of MYO1C mRNA (PMID 35964746)
- [Particulate Matter results in increased abundance of Nitrates] which results in increased expression of MYO1E mRNA (PMID 35964746)
- [Air Pollutants results in increased abundance of Particulate Matter] which results in decreased expression of MYO1F mRNA (PMID 36008994)
- [Vehicle Emissions results in increased abundance of Particulate Matter] which results in decreased expression of MYOF mRNA (PMID 36246901)
- [Air Pollutants results in increased abundance of Particulate Matter] which results in increased expression of MYOM1 mRNA (PMID 32780721)
- [Air Pollutants results in increased abundance of Particulate Matter] which results in increased expression of MYOM2 mRNA (PMID 32780721)
- [Air Pollutants results in increased abundance of Particulate Matter] which results in decreased expression of MYOT mRNA (PMID 29883952)
- [Air Pollutants results in increased abundance of Particulate Matter] which results in increased expression of MYOZ1 mRNA (PMID 32780721)
- [Particulate Matter results in increased abundance of Nitrates] which results in increased expression of MZB1 mRNA (PMID 35964746)
- [Air Pollutants results in increased abundance of Particulate Matter] which results in increased expression of MZF1 mRNA (PMID 32579111)
- [Air Pollutants results in increased abundance of Particulate Matter] which results in decreased expression of N4BP3 mRNA (PMID 29883952)
- [Air Pollutants results in increased abundance of Particulate Matter] which results in increased expression of NAA20 mRNA (PMID 32579111)
- [Air Pollutants results in increased abundance of Particulate Matter] which results in decreased expression of NAA35 mRNA (PMID 29883952)
- [Air Pollutants results in increased abundance of Particulate Matter] which results in increased expression of NAA40 mRNA (PMID 32579111)
- [Particulate Matter results in increased abundance of Nitrates] which results in increased expression of NAA40 mRNA (PMID 35964746)
- [Particulate Matter results in increased abundance of Nitrates] which results in increased expression of NAA50 mRNA (PMID 35964746)
- [Particulate Matter results in increased abundance of Nitrates] which results in increased expression of NAB1 mRNA (PMID 35964746)
- [Air Pollutants results in increased abundance of Particulate Matter] which results in increased expression of NAB2 mRNA (PMID 36008994)
- [Particulate Matter results in increased abundance of Nitrates] which results in increased expression of NABP2 mRNA (PMID 35964746)
- [Air Pollutants results in increased abundance of Particulate Matter] which results in increased expression of NACC1 mRNA (PMID 32579111)
- [Air Pollutants results in increased abundance of Particulate Matter] which results in increased expression of NADK2 mRNA (PMID 32579111)
- [Particulate Matter results in increased abundance of Nitrates] which results in increased expression of NAGLU mRNA (PMID 35964746)
- [Air Pollutants results in increased abundance of Particulate Matter] which results in increased expression of NAIP2 mRNA (PMID 30682754)
- [Air Pollutants results in increased abundance of Particulate Matter] which results in decreased expression of NANOS2 mRNA (PMID 32579111)
- [Particulate Matter results in increased abundance of Nitrates] which results in increased expression of NAP1L1 mRNA (PMID 35964746)
- [Air Pollutants results in increased abundance of Particulate Matter] which results in increased expression of NAP1L3 mRNA (PMID 32579111)
- [Air Pollutants results in increased abundance of Particulate Matter] which results in increased expression of NAP1L5 mRNA (PMID 32579111)
- [Vehicle Emissions results in increased abundance of Particulate Matter] which results in increased expression of NAPB mRNA (PMID 36246901)
- [Air Pollutants results in increased abundance of Particulate Matter] which results in decreased expression of NAPSA mRNA (PMID 32579111)
- [Particulate Matter results in increased abundance of Nitrates] which results in increased expression of NAPSA mRNA (PMID 35964746)
- [Air Pollutants results in increased abundance of Particulate Matter] which results in increased expression of NAT1 mRNA (PMID 32579111)
- [Air Pollutants results in increased abundance of Particulate Matter] which results in increased expression of NAT8L mRNA (PMID 32579111)
- [Air Pollutants results in increased abundance of Particulate Matter] which results in increased expression of NATD1 mRNA (PMID 32579111)
- [Air Pollutants results in increased abundance of Particulate Matter] which results in increased expression of NAV1 mRNA (PMID 32579111)
- [Air Pollutants results in increased abundance of Particulate Matter] which results in increased expression of NAV2 mRNA (PMID 32579111)
- [Particulate Matter results in increased abundance of Nitrates] which results in increased expression of NBDY mRNA (PMID 35964746)
- [Air Pollutants results in increased abundance of Particulate Matter] which results in decreased expression of NCAN mRNA (PMID 32780721)
- [Air Pollutants results in increased abundance of Particulate Matter] which results in decreased expression of NCAPD2 mRNA (PMID 36008994)
- [Air Pollutants results in increased abundance of Particulate Matter] which results in decreased expression of NCAPG mRNA (PMID 36008994)
- [Air Pollutants results in increased abundance of Particulate Matter] which results in decreased expression of NCAPG2 mRNA (PMID 36008994)
- [Air Pollutants results in increased abundance of Particulate Matter] which results in decreased expression of NCAPH mRNA (PMID 36008994)
- [Particulate Matter results in increased abundance of Nitrates] which results in increased expression of NCAPH2 mRNA (PMID 35964746)
- [Particulate Matter results in increased abundance of Nitrates] which results in increased expression of NCBP1 mRNA (PMID 35964746)
- [Air Pollutants results in increased abundance of Particulate Matter] which results in increased expression of NCDN mRNA (PMID 32579111)
- [Particulate Matter results in increased abundance of Nitrates] which results in increased expression of NCF1 mRNA (PMID 35964746)
- TREM2 protein affects the reaction [[Vehicle Emissions results in increased abundance of Particulate Matter] which results in increased expression of NCF1 mRNA] (PMID 33222683)
- [Vehicle Emissions results in increased abundance of Particulate Matter] which results in increased expression of NCF1 mRNA (PMID 33222683)
- NCF2 protein affects the susceptibility to Particulate Matter (PMID 19371610)
- [Particulate Matter results in increased abundance of Nitrates] which results in increased expression of NCF4 mRNA (PMID 35964746)
- [Air Pollutants results in increased abundance of Particulate Matter] which results in increased expression of NCK1 mRNA (PMID 32579111)
- [Particulate Matter results in increased abundance of Nitrates] which results in increased expression of NCK2 mRNA (PMID 35964746)
- [Vehicle Emissions results in increased abundance of Particulate Matter] which results in increased expression of NCK2 mRNA (PMID 31568751)
- [Particulate Matter results in increased abundance of Nitrates] which results in increased expression of NCKAP1 mRNA (PMID 35964746)
- [Particulate Matter results in increased abundance of Nitrates] which results in increased expression of NCKAP1L mRNA (PMID 35964746)
- [Air Pollutants results in increased abundance of Particulate Matter] which results in increased expression of NCKAP5L mRNA (PMID 32579111)
- [Air Pollutants results in increased abundance of Particulate Matter] which results in increased expression of NCKIPSD mRNA (PMID 32579111)
- [Particulate Matter results in increased abundance of Nitrates] which results in increased expression of NCL mRNA (PMID 35964746)
- [Particulate Matter results in increased abundance of Nitrates] which results in increased expression of NCOA5 mRNA (PMID 35964746)
- [Air Pollutants results in increased abundance of Particulate Matter] which results in increased expression of NCOA6 mRNA (PMID 32579111)
- [Air Pollutants results in increased abundance of Particulate Matter] which results in increased expression of NCOR2 mRNA (PMID 32579111, 34327871)
- [Particulate Matter results in increased abundance of Nitrates] which results in increased expression of ND1 mRNA (PMID 35964746)
- [Particulate Matter results in increased abundance of Nitrates] which results in increased expression of ND4 mRNA (PMID 35964746)
- [Particulate Matter results in increased abundance of Nitrates] which results in increased expression of ND5 mRNA (PMID 35964746)
- [Air Pollutants results in increased abundance of Particulate Matter] which results in decreased expression of NDC80 mRNA (PMID 36008994)
- [Air Pollutants results in increased abundance of Particulate Matter] which results in increased expression of NDC80 mRNA (PMID 29883952)
- [Particulate Matter results in increased abundance of Nitrates] which results in increased expression of NDE1 mRNA (PMID 35964746)
- [Air Pollutants results in increased abundance of Particulate Matter] which results in decreased expression of NDOR1 mRNA (PMID 29883952)
- [Vehicle Emissions results in increased abundance of Particulate Matter] which results in increased expression of NDOR1 mRNA (PMID 34429070)
- [Particulate Matter results in increased abundance of Nitrates] which results in increased expression of NDRG1 mRNA (PMID 35964746)
- [Air Pollutants results in increased abundance of Particulate Matter] which results in increased expression of NDST2 mRNA (PMID 32579111)
- [Air Pollutants results in increased abundance of Particulate Matter] which results in increased expression of NDST3 mRNA (PMID 32579111)
- [Particulate Matter results in increased abundance of Nitrates] which results in increased expression of NDUFA10 mRNA (PMID 35964746)
- [Air Pollutants results in increased abundance of Particulate Matter] which results in increased expression of NDUFA12 mRNA (PMID 32579111)
- [Air Pollutants results in increased abundance of Particulate Matter] which results in increased expression of NDUFA5 mRNA (PMID 32579111)
- [Particulate Matter results in increased abundance of Nitrates] which results in increased expression of NDUFA8 mRNA (PMID 35964746)
- [Particulate Matter results in increased abundance of Nitrates] which results in increased expression of NDUFAF3 mRNA (PMID 35964746)
- [Particulate Matter results in increased abundance of Nitrates] which results in increased expression of NDUFAF8 mRNA (PMID 35964746)
- [Particulate Matter results in increased abundance of Nitrates] which results in increased expression of NDUFB10 mRNA (PMID 35964746)
- [Air Pollutants results in increased abundance of Particulate Matter] which results in increased expression of NDUFB2 mRNA (PMID 32579111)
- [Particulate Matter results in increased abundance of Nitrates] which results in increased expression of NDUFB3 mRNA (PMID 35964746)
- [Particulate Matter results in increased abundance of Nitrates] which results in increased expression of NDUFB6 mRNA (PMID 35964746)
- [Particulate Matter results in increased abundance of Nitrates] which results in increased expression of NDUFB7 mRNA (PMID 35964746)
- [Air Pollutants results in increased abundance of Particulate Matter] which results in increased expression of NDUFB8 mRNA (PMID 32579111)
- [Air Pollutants results in increased abundance of Particulate Matter] which results in increased expression of NDUFC1 mRNA (PMID 32579111)
- [Particulate Matter results in increased abundance of Nitrates] which results in increased expression of NDUFS3 mRNA (PMID 35964746)
- [Particulate Matter results in increased abundance of Nitrates] which results in increased expression of NDUFS4 mRNA (PMID 35964746)
- [Particulate Matter results in increased abundance of Nitrates] which results in increased expression of NDUFS5 mRNA (PMID 35964746)
- [Particulate Matter results in increased abundance of Nitrates] which results in increased expression of NDUFS7 mRNA (PMID 35964746)
- [Particulate Matter results in increased abundance of Nitrates] which results in increased expression of NDUFS8 mRNA (PMID 35964746)
- [Particulate Matter results in increased abundance of Nitrates] which results in increased expression of NDUFV1 mRNA (PMID 35964746)
- [Air Pollutants results in increased abundance of Particulate Matter] which results in increased expression of NDUFV2 mRNA (PMID 32579111)
- [Particulate Matter results in increased abundance of Nitrates] which results in increased expression of NDUFV3 mRNA (PMID 35964746)
- [Vehicle Emissions results in increased abundance of Particulate Matter] which results in increased expression of NECAB2 mRNA (PMID 34429070)
- [Air Pollutants results in increased abundance of Particulate Matter] which results in increased expression of NEDD4L mRNA (PMID 36008994)
- [Particulate Matter results in increased abundance of Nitrates] which results in increased expression of NEDD8 mRNA (PMID 35964746)
- [Air Pollutants results in increased abundance of Particulate Matter] which results in increased expression of NEFL mRNA (PMID 39180775)
- [Air Pollutants results in increased abundance of Particulate Matter] which results in decreased expression of NEIL3 mRNA (PMID 36008994)
- [Air Pollutants results in increased abundance of Particulate Matter] which results in decreased expression of NEK2 mRNA (PMID 36008994)
- [Air Pollutants results in increased abundance of Particulate Matter] which results in increased expression of NEK7 mRNA (PMID 32579111)
- [Particulate Matter results in increased abundance of Nitrates] which results in increased expression of NELFB mRNA (PMID 35964746)
- [Particulate Matter results in increased abundance of Nitrates] which results in increased expression of NELFCD mRNA (PMID 35964746)
- [Vehicle Emissions results in increased abundance of Particulate Matter] which results in increased expression of NELL1 mRNA (PMID 34429070)
- [Air Pollutants results in increased abundance of Particulate Matter] which results in increased expression of NELL2 mRNA (PMID 32579111)
- [Air Pollutants results in increased abundance of Particulate Matter] which results in increased expression of NEURL1A mRNA (PMID 32579111)
- [Air Pollutants results in increased abundance of Particulate Matter] which results in increased expression of NEURL4 mRNA (PMID 32579111)
- [Air Pollutants results in increased abundance of Particulate Matter] which results in increased expression of NEUROD4 mRNA (PMID 29883952)
- [Air Pollutants results in increased abundance of Particulate Matter] which results in increased expression of NEUROD6 mRNA (PMID 39180775)
- [Air Pollutants results in increased abundance of Particulate Matter] which results in decreased expression of NFATC1 mRNA (PMID 29883952)
- [Air Pollutants results in increased abundance of Particulate Matter] which results in increased expression of NFE2L1 mRNA (PMID 32579111)
- [Particulate Matter results in increased abundance of Nitrates] which results in increased expression of NFE2L1 mRNA (PMID 35964746)
- [3-(4-methylphenylsulfonyl)-2-propenenitrile co-treated with Particulate Matter] results in decreased expression of NFE2L2 mRNA (PMID 36786954)
- [Acetylcysteine co-treated with Particulate Matter] results in decreased expression of NFE2L2 mRNA (PMID 36786954)
- Acetylcysteine inhibits the reaction [Particulate Matter analog affects the localization of NFE2L2 protein] (PMID 15322212)
- [Air Pollutants results in increased abundance of Particulate Matter] which affects the localization of NFE2L2 protein (PMID 32579111)
- [Air Pollutants results in increased abundance of Particulate Matter] which results in decreased expression of NFE2L2 protein (PMID 37263574)
- [Air Pollutants results in increased abundance of Particulate Matter] which results in increased expression of NFE2L2 mRNA (PMID 32579111)
- astaxanthine inhibits the reaction [[Vehicle Emissions results in increased abundance of Particulate Matter] which affects the localization of NFE2L2 protein] (PMID 33008094)
- benzyloxycarbonylleucyl-leucyl-leucine aldehyde inhibits the reaction [Cycloheximide inhibits the reaction [Particulate Matter analog results in increased expression of NFE2L2 protein]] (PMID 15322212)
- Berberine inhibits the reaction [Particulate Matter results in decreased expression of NFE2L2 protein] (PMID 37839514)
- [chelex results in decreased abundance of Metals] inhibits the reaction [Particulate Matter results in decreased expression of NFE2L2 mRNA] (PMID 26735168)
- Cycloheximide inhibits the reaction [Particulate Matter analog results in increased expression of NFE2L2 protein] (PMID 15322212)
- Glutathione promotes the reaction [[Vehicle Emissions results in increased abundance of Particulate Matter] which results in increased expression of NFE2L2 protein] (PMID 38768936)
- GYY 4137 promotes the reaction [[Vehicle Emissions results in increased abundance of Particulate Matter] which results in increased expression of NFE2L2 protein] (PMID 38768936)
- Melatonin inhibits the reaction [[Particulate Matter co-treated with Dietary Fats] results in decreased expression of NFE2L2 protein] (PMID 37994397)
- NFE2L2 gene mutant form affects the susceptibility to Particulate Matter (PMID 18614404)
- NFE2L2 gene mutant form inhibits the reaction [Particulate Matter results in increased expression of SOD2 mRNA] (PMID 18614404)
- NFE2L2 protein affects the reaction [[Air Pollutants results in increased abundance of Particulate Matter] which results in increased expression of NFKB1 mRNA] (PMID 32579111)
- NFE2L2 protein affects the reaction [[Air Pollutants results in increased abundance of Particulate Matter] which results in increased expression of NOS2 mRNA] (PMID 32579111)
- NFE2L2 protein affects the susceptibility to [Air Pollutants results in increased abundance of Particulate Matter] (PMID 35204234)
- [NFE2L2 protein affects the susceptibility to [Air Pollutants results in increased abundance of Particulate Matter]] which affects the abundance of Cystine (PMID 35204234)
- [NFE2L2 protein affects the susceptibility to [Air Pollutants results in increased abundance of Particulate Matter]] which affects the abundance of Glutathione (PMID 35204234)
- [NFE2L2 protein affects the susceptibility to [Air Pollutants results in increased abundance of Particulate Matter]] which affects the abundance of Glutathione Disulfide (PMID 35204234)
- NFE2L2 protein inhibits the reaction [Particulate Matter affects the localization of RELA protein modified form] (PMID 36786954)
- NFE2L2 protein results in decreased susceptibility to Particulate Matter (PMID 11437637)
- Particulate Matter analog results in increased expression of and affects the localization of NFE2L2 protein (PMID 15322212)
- [Particulate Matter co-treated with Dietary Fats] results in decreased expression of NFE2L2 protein (PMID 37994397)
- [[Particulate Matter co-treated with Methylene Chloride] results in increased abundance of Polycyclic Aromatic Hydrocarbons] which affects the expression of NFE2L2 mRNA (PMID 29335169)
- [Particulate Matter co-treated with Vitamin D] results in increased expression of NFE2L2 protein (PMID 30698894)
